2-Hydroxy-3-methyl-beta-keto-L-tyrosyl-[pcp] (cpd13436) in ModelSEED biochemistry

formula C10H10NO4RS, charge 0, mass 241.0; SMILES *SC(=O)[C@@H](N)C(=O)c1ccc(O)c(C)c1O

KEGG C12465

Formed in:
- 3-Methyl-beta-keto-L-tyrosyl-[pcp] <=> 2-Hydroxy-3-methyl-beta-keto-L-tyrosyl-[pcp] (rxn07158)
Consumed in:
- 2-Hydroxy-3-methyl-beta-keto-L-tyrosyl-[pcp] <=> 3-Amino-4,7-dihydroxy-8-methylcoumarin (rxn07159)